mmp2 (ZFIN:ZDB-GENE-030131-9123)
Organism: Danio rerio
Type: Gene Ontology causal activity model

Annotated activities:
- mmp2 acts causally upstream of or within lymph vessel development [mutant phenotype: PMID 22490679]
- mmp2 acts causally upstream of or within retina development in camera-type eye [mutant phenotype: PMID 30924555]
- mmp2 acts causally upstream of or within retinal ganglion cell axon guidance [genetic interaction: PMID 23326364]
- mmp2 acts causally upstream of or within glial cell development [mutant phenotype: PMID 30924555]
- mmp2 acts causally upstream of or within hematopoietic stem cell migration [mutant phenotype: PMID 28416284]